A KEGG ortholog group

Pathways
  Neuroactive ligand signaling (map04082)
  Synaptic vesicle cycle (map04721)

Diseases
  Hyperekplexia (H00769)
  Glycine encephalopathy with normal serum glycine (H02419)

Functional classification
  KEGG Orthology (KO) > Brite Hierarchies > Protein families: signaling and cellular processes > Transporters
  Transporters > Solute carrier family (SLC) > SLC6: Sodium- and chloride-dependent neurotransmitter transporter

Name of this ortholog: solute carrier family 6 (neurotransmitter transporter, glycine) member 5/9
KEGG ortholog K05038
Symbol: SLC6A5_9, GLYT

Genes in model organisms
  Homo sapiens (human): SLC6A9, SLC6A5
  Mus musculus (house mouse): Slc6a5, Slc6a9
  Drosophila melanogaster (fruit fly): List, CG15279, CG1698, NAAT1, CG4476, GlyT, Ntl, CG8850
  Caenorhabditis elegans (nematode): snf-9, snf-2, snf-6, snf-10, snf-5, snf-7
  Rattus norvegicus (rat): Slc6a9, Slc6a5
  Danio rerio (zebrafish): slc6a5, slc6a9

Cross-references
  GO: 0015375
  TC: 2.A.22.2.2 2.A.22.2.6 2.A.22.2.10 2.A.22.2.12

References
  Morrow JA et al. Molecular cloning and functional expression of the human glycine transporter GlyT2 and chromosomal localisation of the gene in the human genome. FEBS Lett 439:334-40 (1998) PMID:9845349
  Kim KM et al. Cloning of the human glycine transporter type 1: molecular and pharmacological characterization of novel isoform variants and chromosomal localization of the gene in the human and mouse genomes. Mol Pharmacol 45:608-17 (1994) PMID:8183239
  Thimgan MS et al. Comparative sequence analysis and tissue localization of members of the SLC6 family of transporters in adult Drosophila melanogaster. J Exp Biol 209:3383-404 (2006) doi:10.1242/jeb.02328
